MCPH1 (Homo sapiens): relations recorded in Comparative Toxicogenomics Database
Pathway Commons computed the links between genes from records about chemicals. Many just mean that two genes share a chemical or a treatment in the cited papers.

MCPH1 has its expression controlled by NOG [PMID 27188386]; TP53 [PMID 36634904].
MCPH1 is affected by 17beta-estradiol [PMID 31614463]; Arsenic [PMID 25304211]; CGP 52608 [PMID 28238834]; FR900359 [PMID 37730182]; N(alpha)-methyl-L-tryptophan [PMID 31054353]; Nor-9-carboxy-delta9-THC [PMID 30521419]; aflatoxin B1 [PMID 30157460]; benzo[a]pyrene [PMID 19770486, 30453624]; bisphenol A [PMID 31601247]; butanal [PMID 26079696]; cadmium dichloride [PMID 21457566]; caffeine [PMID 35688186]; cyclosporin A [PMID 25562108, 27989131]; dorsomorphin [PMID 27188386]; doxorubicin [PMID 29803840, 36634904]; formaldehyde [PMID 20655997]; leflunomide [PMID 28988120]; methotrexate [PMID 24449571]; methylmercury chloride [PMID 28001369]; paracetamol [PMID 29067470, 33387578]; phenylmercury acetate [PMID 26272509, 27188386]; testosterone [PMID 33359661]; thimerosal [PMID 27188386]; trichostatin A [PMID 24935251]; urethane [PMID 28818685].
MCPH1 is affected by valproic acid [PMID 17292431, 23179753, 24935251, 25192806, 25979313, 26272509 and 2 more].
MCPH1 is in a complex with RORA.